The Intracellular Chloride Channel (ICC) Family (TC 1.A.36)

Transporter Classification Database family. Class 1: Channels/Pores; subclass 1.A: α-Type Channels. Superfamily: Tetraspan Junctional Complex Protein or MARVEL (4JC) Superfamily. 7 transport systems.

1.A.36.1.1  The intracellular chloride channel, CLIC-like, Clcc1 (Mid1-related chloride [anion] channel, MCLC), of 551 aas. Its loss results in endoplasmic reticular (ER) stress, misfolded protein accumulation, and neurodegeneration (Jia et al. 2015).
  Example: MCLC of Homo sapiens [Animals]
  Substrates: chloride
  Protein: CLCC1 (Q96S66) - Chloride channel CLIC-like protein 1 - Homo sapiens (Human) - 3 TMS - Membrane / Multi-pass membrane protein
  PMIDs: 11279057, 9872452, 16710414, 15489334, 17081983, 17924679, 18691976, 18669648, 19413330
  Pfam: PF05934

1.A.36.1.2  CLIC- homologue
  Example: CLIC homologue of Nematostella vectensis [Animals]
  Substrates: chloride
  Protein: A7RTX7 - Predicted protein - Nematostella vectensis (Starlet sea anemone) - 2 TMS

1.A.36.1.3  Clic-like Chloride channel protein 1
  Example: Clic-like protein of Acromyrmex echinatior (Panamanian leafcutter ant) (Acromyrmex octospinosus echinatior) [Animals]
  Substrates: chloride
  Protein: F4WYI3 - Chloride channel CLIC-like protein 1 - Acromyrmex echinatior (Panamanian leafcutter ant) - 4 TMS

1.A.36.1.4  Putative chloride channel
  Example: Chloride channel of Abalone herpesvirus Victorial [Viruses]
  Substrates: chloride
  Protein: K4K8L9 - Putative chloride channel - Abalone herpesvirus Victoria/AUS/2009 - 6 TMS

1.A.36.1.5  Chloride channel, CLIC-like protein 1 of 508 aas.
  Example: CLIC of Xenopus laevis (African clawed frog) [Animals]
  Substrates: chloride
  Protein: clcc1 (Q91892) - Chloride channel CLIC-like protein 1 - Xenopus laevis (African clawed frog) - 3 TMS - Membrane / Multi-pass membrane protein

1.A.36.2.1  OOC-3 protein, isoform B. Required for establishment of cortical domains in C. elegans embryos (Basham and Rose 1999; Pichler et al. 2000).
  Example: OOC-3 of Caenorhabditis elegans [Animals]
  Protein: ooc-3 (Q8I132) - Protein OOC-3, isoform b - Caenorhabditis elegans - 4 TMS

1.A.36.2.2  Uncharacterized protein
  Example: Uncharacterized protein of Loa loa [Nematodes]
  Protein: J0DPD5 - Uncharacterized protein - Loa loa (Eye worm) - 1 TMS